SYS1: pathway-derived functional interactions
Reactome functional interaction network. Organism: Homo sapiens.

- SYS1 is acted on by [activation] RAB43.
- SYS1 is functionally linked, without direction, to [same complex, shared input] ARFRP1, ARL1, COG1, COG2, COG3, COG4, COG5, COG6, COG7, COG8, GCC1, GCC2, GOLGA1, GOLGA4, RAB6A, RGP1, RIC1, STX16, STX6, TMF1, VAMP4, VPS51, VPS52, VPS53, VPS54, VTI1A.